Organism: Homo sapiens
Source: CORUM
Cell line: HeLa cells
Purification: coimmunoprecipitation
Reference: PMID 8475101

Subunits (2):
- CCNA2 (cyclin A2): Cyclin-A2
- CDK2 (cyclin dependent kinase 2): Cyclin-dependent kinase 2

Complex: CCNA2 -CDK2 complex
Functions: cell cycle
